Organism: Cytophaga hutchinsonii (strain ATCC 33406 / DSM 1761 / CIP 103989 / NBRC 15051 / NCIMB 9469 / D465)

Member: UDP-3-O-acylglucosamine N-acyltransferase, gene lpxD (CHU_1038), UniProt Q11WA1, EC 2.3.1.191
  a UDP-3-O-[(3R)-3-hydroxyacyl]-alpha-D-glucosamine + a (3R)-hydroxyacyl-[ACP] = a UDP-2-N,3-O-bis[(3R)-3-hydroxyacyl]-alpha-D-glucosamine + holo-[ACP] + H(+) [RHEA:53836]
  Evidence for the pathway: by sequence model

Pathway: LPS lipid A biosynthesis (bacterial outer membrane biogenesis) in Cytophaga hutchinsonii (strain ATCC 33406 / DSM 1761 / CIP 103989 / NBRC 15051 / NCIMB 9469 / D465).
